Targets of OCT1
Saccharomyces cerevisiae S288C, Saccharomyces Genome Database

Regulator gene: YKL134C, metalloendopeptidase

Activated targets (1):
- COQ5 (YML110C), 2-hexaprenyl-6-methoxy-1,4-benzoquinone methyltransferase: protein separation followed by direct sequencing, cellular respiration
